A KEGG ortholog group

Reactions catalysed:
* Pelargonidin 3-O-(6-O-malonyl-beta-D-glucoside) + Malonyl-CoA <=> Pelargonidin 3-O-3'',6''-O-dimalonylglucoside + CoA (R07884)
* Cyanidin 3-O-(6-O-malonyl-beta-D-glucoside) + Malonyl-CoA <=> Cyanidin 3-O-3'',6''-O-dimalonylglucoside + CoA (R07885)
* Delphinidin 3-O-(6''-O-malonyl)-beta-D-glucoside + Malonyl-CoA <=> Delphinidin 3-O-3'',6''-O-dimalonylglucoside + CoA (R07886)

Pathways:
* Anthocyanin biosynthesis (map00942)

This ortholog is anthocyanidin 3-O-glucoside-3'',6''-O-dimalonyltransferase.
KEGG ortholog K12932
Symbol: 3MaT2
EC: 2.3.1.-

References:
* Suzuki H et al. cDNA cloning and characterization of two Dendranthema morifolium anthocyanin malonyltransferases with different functional activities. Plant Sci 166:89-96 (2004) doi:10.1016/j.plantsci.2003.08.010
* Unno H et al. Structural and mutational studies of anthocyanin malonyltransferases establish the features of BAHD enzyme catalysis. J Biol Chem 282:15812-22 (2007) doi:10.1074/jbc.M700638200
